MNXR171524: reaction in the MetaNetX namespace

Reaction: N-acetyl-L-tryptophan (MNXM1105825) = N-acetyl-D-tryptophan (MNXM1105826)
Mass and charge balanced.
Compounds:
- N-acetyl-L-tryptophan (MNXM1105825; chebi:143877), C13H13N2O3, charge -1, SMILES CC(=O)N[C@@H](CC1=CNC2=CC=CC=C12)C(=O)[O-]
- N-acetyl-D-tryptophan (MNXM1105826; chebi:57877), C13H13N2O3, charge -1, SMILES CC(=O)N[C@H](CC1=CNC2=CC=CC=C12)C(=O)[O-]

The same reaction in each source database:
- Rhea 60568: N-acetyl-L-tryptophan = N-acetyl-D-tryptophan
